MNXR199829: reaction in the MetaNetX namespace

Reaction: 3-N-methyltalamine (MNXM1559733) = 3-N-methylgalacamine (MNXM1559735)
Mass and charge balanced.
Compounds:
- 3-N-methyltalamine (MNXM1559733; metacycM:CPD-25584), C13H28N2O8, charge 2, SMILES C[NH2+][C@H]1C[C@@H]([NH3+])[C@H](O)[C@@H](O[C@@H]2O[C@H](CO)[C@H](O)[C@H](O)[C@@H]2O)[C@@H]1O
- 3-N-methylgalacamine (MNXM1559735; metacycM:CPD-25586), C13H28N2O8, charge 2, SMILES C[NH2+][C@H]1C[C@@H]([NH3+])[C@H](O)[C@@H](O[C@@H]2O[C@H](CO)[C@H](O)[C@H](O)[C@H]2O)[C@@H]1O

The same reaction in each source database:
- MetaCyc RXN-23141: 3-N-methylgalacamine => 3-N-methyltalamine
